# oxaloacetate keto-enol-isomerase
KEGG reaction R00363

[Equation]
Oxaloacetate <=> 2-Hydroxyethylenedicarboxylate

[Compounds]
  Oxaloacetate (C00036, C4H4O5)
  2-Hydroxyethylenedicarboxylate (C03981, C4H4O5)

[Substrate-product pairs]
  Oxaloacetate / 2-Hydroxyethylenedicarboxylate (RC01564)

[Enzymes]
  oxaloacetate tautomerase (EC 5.3.2.2)

[Cross-references]
  RHEA: 16024
